rptpzeta
Organism: Homo sapiens
Source: HPMR, functional category of intercellular communication
Parent category: receptor

Members (6):
1. PTPRD, PTPRE, PTPRF, PTPRG, PTPRS, PTPRZ1